One subsystem of OptFlux repository model iOG654, a genome-scale metabolic model of Natronomonas pharaonis: 7 reactions.
The model file names no subsystems; reactions are grouped by the subsystem or pathway that their identifiers have in BiGG, VMH, KEGG or MetaCyc, so a group may be only a fragment of its pathway.

- (S)-3-Hydroxy-3-methylglutaryl-CoA + 2 NADPH + 2 H+ -> (R)-Mevalonate + CoA + 2 NADP+ in the intracellular. (R)-Mevalonate:NADP+ oxidoreductase (CoA acylating), no gene assigned.
- ATP + (R)-Mevalonate -> ADP + (R)-5-Phosphomevalonate + H+ in the intracellular. ATP:(R)-mevalonate 5-phosphotransferase, no gene assigned.
- Isopentenyl diphosphate <-> Dimethylallyl diphosphate in the intracellular. Isopentenyl-diphosphate delta3-delta2-isomerase, no gene assigned.
- Dimethylallyl diphosphate + Isopentenyl diphosphate -> Pyrophosphate + Geranyl diphosphate + H+ in the intracellular. Dimethylallyl-diphosphate:isopentenyl-diphosphate, no gene assigned.
- Geranyl diphosphate + Isopentenyl diphosphate -> Pyrophosphate + trans,trans-Farnesyl diphosphate + H+ in the intracellular. Geranyl-diphosphate:isopentenyl-diphosphate geranyltrans-transferase, no gene assigned.
- trans,trans-Farnesyl diphosphate + Isopentenyl diphosphate -> Pyrophosphate + Geranylgeranyl diphosphate + H+ in the intracellular. trans,trans-Farnesyl-diphosphate:isopentenyl-diphosphate, no gene assigned.
- Geranylgeranyl diphosphate + 3 NADPH + 3 H+ <-> Phytyl diphosphate + 3 NADP+ in the intracellular. -, no gene assigned.

Subsystem: Terpenoid backbone biosynthesis